LTC4S (Homo sapiens): relations recorded in HumanCyc
The pairs below are inferred automatically from reactions and complexes. Any citations are for those, not for the pair itself.

LTC4S catalyses a step that follows the step catalysed by ESD [PMID 1454853, 4436331]; ETHE1 [PMID 1454853, 19136963, 23144459]; GSR [PMID 923580, 947404, 1454853, 1569062, 4448168, 7937884 and 8 more]; GSS [PMID 1454853, 7646467, 7937884, 8052639, 10369661, 18184802 and 5 more]; HAGH [PMID 1454853]; N6AMT1 [PMID 1454853, 21193388]; TRMT112 [PMID 1454853, 21193388]; TST [PMID 1454853, 25225291].